Enzyme: riboflavin reductase [NAD(P)H]
EC 1.5.1.41
Class: Oxidoreductases > Acting on the CH-NH group of donors > With NAD+ or NADP+ as acceptor
Systematic name: riboflavin:NAD(P)+ oxidoreductase
Also called: NAD(P)H-FMN reductase (ambiguous); NAD(P)H-dependent FMN reductase (ambiguous); NAD(P)H:FMN oxidoreductase (ambiguous); NAD(P)H:flavin oxidoreductase (ambiguous); NAD(P)H2 dehydrogenase (FMN) (ambiguous); NAD(P)H2:FMN oxidoreductase (ambiguous); riboflavin mononucleotide reductase (ambiguous); flavine mononucleotide reductase (ambiguous); riboflavin mononucleotide (reduced nicotinamide adenine dinucleotide (phosphate)) reductase; flavin mononucleotide reductase (ambiguous); riboflavine mononucleotide reductase (ambiguous); Fre

Reaction:
- reduced riboflavin + NAD(P)+ = riboflavin + NAD(P)H + H+

Reactions in KEGG:
- Reduced riboflavin + NADP+ <=> Riboflavin + NADPH + H+ (R05707)
- Reduced FMN + NAD+ <=> FMN + NADH + H+ (R05705)
- Reduced riboflavin + NAD+ <=> Riboflavin + NADH + H+ (R09750)

Substrates:
- reduced riboflavin; NAD+; NADP+

Products:
- riboflavin; NADH; NADPH; H+

Pathways:
- Riboflavin metabolism (map00740)
- Metabolic pathways (map01100)

Comment:
- Catalyses the reduction of soluble flavins by reduced pyridine nucleotides. Highest activity with riboflavin. When NADH is used as acceptor, the enzyme can also utilize FMN and FAD as substrates, with lower activity than riboflavin. When NADPH is used as acceptor, the enzyme has a very low activity with FMN and no activity with FAD [1].

Orthologs:
- NAD(P)H-flavin reductase (fre, ubiB, K05368): E. coli fre

History:
- EC 1.5.1.41 created 2011

References:
- Fontecave M et al. NAD(P)H:flavin oxidoreductase of Escherichia coli. A ferric iron reductase participating in the generation of the free radical of ribonucleotide reductase. J Biol Chem 262:12325-31 (1987) PMID:3305505
- Spyrou G et al. Characterization of the flavin reductase gene (fre) of Escherichia coli and construction of a plasmid for overproduction of the enzyme. J Bacteriol 173:3673-9 (1991) PMID:2050627
- Ingelman M et al. Crystal structure of NAD(P)H:flavin oxidoreductase from Escherichia coli. Biochemistry 38:7040-9 (1999) PMID:10353815
